Equation: (1R,4S)-isodihydrocarvone + A = (S)-carvone + AH2
Left side:
- (1R,4S)-isodihydrocarvone [(−)-isodihydrocarvone]: CHEBI:155; formula C10H16O, charge 0; SMILES C=C(C)[C@H]1CC[C@@H](C)C(=O)C1
- A [hydrogen acceptor]: CHEBI:13193; formula R, charge 0; SMILES *
Right side:
- (S)-carvone [(+)-carvone]: CHEBI:15399; formula C10H14O, charge 0; SMILES C=C(C)[C@H]1CC=C(C)C(=O)C1
- AH2 [hydrogen donor]: CHEBI:17499; formula H2R, charge 0; SMILES [H]*[H]
Reaction SMILES (left to right): C=C(C)[C@H]1CC[C@@H](C)C(=O)C1.*>>C=C(C)[C@H]1CC=C(C)C(=O)C1.[H]*[H]
Status: approved, chemically balanced.

Enzymes curated in Swiss-Prot (1 proteins, 1 organisms):
- Gluconobacter oxydans (strain 621H) (Gluconobacter suboxydans): GOX0502 (Q5FTL6; experimental; PMID:18629490, PMID:25561169)

Literature: PMID:10832640

Enzyme classification: EC 1.3.99.25, carvone reductase
Gene Ontology function: GO:0018494 carvone reductase activity
Cross-references: MetaCyc RXN-9419; KEGG R06372
Rhea entry RHEA:32427.
